Acsf3 (MGI:MGI:2182591)
GO-CAM causal activity model. Organism: Mus musculus.

Other statements:
- Acsf3 (located in mitochondrion) [high throughput direct assay: PMID 18614015]